ALDOSE REDUCTASE: New Insights for an Old Enzyme
ALDOSE REDUCTASE: New Insights for an Old Enzyme. Kota V Ramana. Biomol Concepts. ;2(1-2):103-114. PMC3085285, Figure-1

During hyperglycemia AR reduces glucose to sorbitol using NADPH as a co-factor and later sorbitol dehydrogenase (SDH) reduces sorbitol to fructose using NAD as a co-factor. AR causes oxidative stress by decreasing the ratio of NADP/NADPH and also competing with glutathione reductase (GR) for NADPH. Increased accumulation of sorbitol could cause osmotic stress. Metabolites of fructose increase AGE formation and cause glycative stress. Further, during oxidative stress conditions, AR catalyzed lipid aldehyde reaction products mediate cellular signals via activation of redox sensitive transcription factors.
